Relations of Homo sapiens TOP1P2 in Comparative Toxicogenomics Database, through Pathway Commons

TOP1P2 is affected by 2-methylcholine [PMID 21179406]; benzo[a]pyrene [PMID 27901495]; hydrogen peroxide [PMID 21179406]; silicon dioxide [PMID 25895662]; valproic acid [PMID 29154799].